hsa-miR-3713
Homo sapiens, miRTarBase

Content: experimentally tested microRNA to target interactions; genes are those of the organism named

Weak evidence from HITS-CLIP, PMID 19536157 (1):
RNF222

Weak evidence from HITS-CLIP, PMID 23824327 (7):
- MSANTD4 (Myb/SANT DNA binding domain containing 4 with coiled-coils)
- ZDHHC5 (zDHHC palmitoyltransferase 5)
- C2orf72 (chromosome 2 open reading frame 72)
- MTHFD1 (methylenetetrahydrofolate dehydrogenase, cyclohydrolase and formyltetrahydrofolate synthetase 1)
- CDIN1 (CDAN1 interacting nuclease 1)
- NOX5 (NADPH oxidase 5)
- LYRM7 (LYR motif containing 7)

Weak evidence from HITS-CLIP, PMID 27418678 (1):
ICOSLG

Weak evidence from PAR-CLIP, HITS-CLIP, PMID 21572407 (1):
- OSBPL9 (oxysterol binding protein like 9)

Weak evidence from PAR-CLIP, PMID 20371350 (5):
CDC50A HMGN2 RFWD3 TMCC1 TRMT5

Weak evidence from PAR-CLIP, PMID 21572407 (1):
COLEC10

Weak evidence from PAR-CLIP, PMID 22012620 (1):
PCNP

Weak evidence from PAR-CLIP, PMID 23446348 (1):
NARS1

Weak evidence from PAR-CLIP, PMID 23592263 (2):
- CCNF (cyclin F)
- SLFN12L (schlafen family member 12 like)

Weak evidence from PAR-CLIP, PMID 27292025 (3):
DNAJB9, ZNF747, UHMK1
